MNXR180370: rxn957_c

Reaction: Anhydroglycinol + H2O = coumestrol
Not balanced or not checked.
Compounds:
- Anhydroglycinol (MNXM5501; chebi:2727), C15H10O4, charge 0, SMILES OC1=CC=C2C(=C1)OC1=C2COC2=C1C=CC(O)=C2
- H2O (WATER; mnx:WATER), H2O, charge 0, SMILES [H]O[H]
- coumestrol (MNXM8452; chebi:3908), C15H8O5, charge 0, SMILES O=C1OC2=C(C=CC(O)=C2)C2=C1C1=C(C=C(O)C=C1)O2

The same reaction in each source database:
- ModelSEED rxn33772 (rxn957_c): H2O + Anhydroglycinol = 4 H+ + Coumestrol
- ModelSEED rxn33780 (rxn957_m): H2O + Anhydroglycinol = 4 H+ + Coumestrol
- ModelSEED rxn33782 (rxn957_p): H2O + Anhydroglycinol = 4 H+ + Coumestrol
